AZGP1
Organism: Homo sapiens

Complexes listed under this subunit:
1. AZGP1 x4 [PDB; PDB:6r2u, PDB:1zag]
2. ZAG-PIP complex: PIP, AZGP1 [CORUM, PDB; PMID 18563756; PDB:3es6]